cgtR3 regulon
Corynebacterium glutamicum ATCC 13032, CoryneRegNet 7

Regulator gene: cg2888

Activated targets (18):
- phoH1 (cg0085): site actagcaatggtttgtggg and agtgtgaagcatatgaacc, experimental, PMID 17496102
Operon starting at cg1568
  - ugpB (cg1570): experimental, PMID 17496102
  - ugpA (cg1568): site actgggagcaggcttccaa, experimental, PMID 17496102
  - ugpC (cg1571): experimental, PMID 17496102
  - ugpE (cg1569): experimental, PMID 17496102
Operon starting at cg2846
  - pstB (cg2843): experimental, PMID 17496102
  - pstC (cg2845): experimental, PMID 17496102
  - pstA (cg2844): experimental, PMID 17496102
  - pstS (cg2846): site catttggagactctaatca and tttgtgattagagtctcca, experimental, PMID 17496102
- cg0397: site tgggtgaacagtacataaa, experimental, PMID 17496102
- porB (cg1109): site tatgtgaatgctctactaa, experimental, PMID 17496102
- nuc (cg2868): site cctattagctgacctttat, experimental, PMID 17496102
- cg3393: site aatgtgaacgccttaaaac, experimental, PMID 17496102
Operon starting at cg0545
  - pitA (cg0545): site ttggggctatagctattat, experimental, PMID 17496102
  - cg0544: predicted
- glpQ2 (cg1572): site tcactgaatccgctgcgga and ccgttgaagcagctgtcgc, experimental, PMID 17496102
Operon starting at cg2888
  - cgtS3 (cg2887): experimental, PMID 17496102, 16385062
  - cgtR3 (cg2888): site cctgtgagaataataagaa, experimental, PMID 17496102, 16385062
